# Propanethial S-oxide
KEGG compound C08389
Also called: Thiopropanal S-oxide

Properties:
* Formula: C3H6OS
* Exact mass: 90.0139
* Mol weight: 90.15

Cross-references:
* CAS: 32157-29-2
* PubChem: 10585
* KNApSAcK: C00001266
* NIKKAJI: J1.802.424A
